MNXR119691: desmethylbassionin synthetase

Reaction: S-adenosyl-L-homocysteine (MNXM1102167) + 5 CO2 (MNXM13) + a 10-methyl-3-oxo-4,6,8-dodecatrienoyl-[acp] (MNXM147684) + 5 NADP(+) (MNXM5) + 6 CoA (MNXM727276) + 4 H2O (WATER) = acetyl-CoA (MNXM1104266) + 5 malonyl-CoA (MNXM1106093) + S-adenosyl-L-methionine (MNXM1363767) + 9 H(+) (MNXM1) + 5 NADPH (MNXM738702) + a soluble [acyl-carrier protein] (MNXM740695)
Mass and charge balanced.
Compounds:
- S-adenosyl-L-homocysteine (MNXM1102167; chebi:57856), C14H20N6O5S, charge 0, SMILES NC1=NC=NC2=C1N=CN2[C@@H]1O[C@H](CSCC[C@H]([NH3+])C(=O)[O-])[C@@H](O)[C@H]1O
- CO2 (MNXM13; chebi:16526), CO2, charge 0, SMILES O=C=O
- a 10-methyl-3-oxo-4,6,8-dodecatrienoyl-[acp] (MNXM147684; metacycM:CPD-17135), C27H41N3O10PS*2, charge -1, SMILES [*]N[C@@H](COP(=O)([O-])OCC(C)(C)[C@@H](O)C(=O)NCCC(=O)NCCSC(=O)CC(=O)/C=C/C=C/C=C/C(C)CC)C([*])=O
- NADP(+) (MNXM5; chebi:58349), C21H25N7O17P3, charge -3, SMILES NC(=O)C1=CC=C[N+]([C@@H]2O[C@H](COP(=O)([O-])OP(=O)([O-])OC[C@H]3O[C@@H](N4C=NC5=C4N=CN=C5N)[C@H](OP(=O)([O-])[O-])[C@@H]3O)[C@@H](O)[C@H]2O)=C1
- CoA (MNXM727276; chebi:57287), C21H32N7O16P3S, charge -4, SMILES CC(C)(COP(=O)([O-])OP(=O)([O-])OC[C@H]1O[C@@H](N2C=NC3=C2N=CN=C3N)[C@H](O)[C@@H]1OP(=O)([O-])[O-])[C@@H](O)C(=O)NCCC(=O)NCCS
- H2O (WATER; mnx:WATER), H2O, charge 0, SMILES [H]O[H]
- acetyl-CoA (MNXM1104266; chebi:57288), C23H34N7O17P3S, charge -4, SMILES CC(=O)SCCNC(=O)CCNC(=O)[C@H](O)C(C)(C)COP(=O)([O-])OP(=O)([O-])OC[C@H]1O[C@@H](N2C=NC3=C2N=CN=C3N)[C@H](O)[C@@H]1OP(=O)([O-])[O-]
- malonyl-CoA (MNXM1106093; chebi:57384), C24H33N7O19P3S, charge -5, SMILES CC(C)(COP(=O)([O-])OP(=O)([O-])OC[C@H]1O[C@@H](N2C=NC3=C2N=CN=C3N)[C@H](O)[C@@H]1OP(=O)([O-])[O-])[C@@H](O)C(=O)NCCC(=O)NCCSC(=O)CC(=O)[O-]
- S-adenosyl-L-methionine (MNXM1363767; chebi:59789), C15H23N6O5S, charge 1, SMILES C[S+](CC[C@H]([NH3+])C(=O)[O-])C[C@H]1O[C@@H](N2C=NC3=C2N=CN=C3N)[C@H](O)[C@@H]1O
- H(+) (MNXM1; mnx:PROTON), H, charge 1, SMILES [H+]
- NADPH (MNXM738702; chebi:57783), C21H26N7O17P3, charge -4, SMILES NC(=O)C1=CN([C@@H]2O[C@H](COP(=O)([O-])OP(=O)([O-])OC[C@H]3O[C@@H](N4C=NC5=C4N=CN=C5N)[C@H](OP(=O)([O-])[O-])[C@@H]3O)[C@@H](O)[C@H]2O)C=CC1
- a soluble [acyl-carrier protein] (MNXM740695; metacycM:ACP), C14H25N3O8PS*2, charge -1, SMILES [*]N[C@@H](COP(=O)([O-])OCC(C)(C)[C@@H](O)C(=O)NCCC(=O)NCCS)C([*])=O
EC numbers: 2.3.1

The same reaction in each source database:
- MetaCyc RXN-15894 (desmethylbassionin synthetase): S-adenosyl-L-methionine + 5 malonyl-CoA + acetyl-CoA + 5 NADPH + 9 H+ + a soluble [acyl-carrier protein] => a 10-methyl-3-oxo-4,6,8-dodecatrienoyl-[acp] + 5 NADP+ + 6 coenzyme A + S-adenosyl-L-homocysteine + 5 CO2 + 4 H2O
